Regulated entity: FLNB
Type: protein
Organism: Homo sapiens
Identifier: O75369
Protein name: Filamin-B

Curated causal relations that act on it:
FBLIM1 (Filamin-binding LIM protein 1) up-regulates the activity of FLNB by binding.
  Evidence (PMID 24165133; Mus musculus, NIH-3T3 cell): Kindlin binds migfilin tandem LIM domains and regulates migfilin focal adhesion localization and recruitment dynamics. Two integrin-binding proteins present in FAs, kindlin-1 and kindlin-2, are important for integrin activation, FA formation, and signaling. By binding filamin, migfilin provides a link between kindlin and the actin cytoskeleton.

ASB2 (Ankyrin repeat and SOCS box protein 2) destabilizes FLNB by binding.
  Evidence (PMID 19300455): Here, we provide the first evidence that a novel ASB2 isoform, ASB2beta, is important for muscle differentiation. ASB2beta is expressed in muscle cells during embryogenesis and in adult tissues. ASB2beta is part of an active E3 ubiquitin ligase complex and targets the actin-binding protein filamin B (FLNb) for proteasomal degradation. Altogether, our results indicated that ASB2β can assemble with elongin B, elongin C, Cullin 5 and Rbx2 to reconstitute an active E3 ubiquitin ligase complex.ASB2β induces polyubiquitylation of FLNb.

Elongin E3-Cul-5 (complex: ELOC, ELOB, CUL5, RNF7) destabilizes FLNB by polyubiquitination.
  Evidence (PMID 19300455; Mus musculus, C2C12 cell): Here, we provide the first evidence that a novel ASB2 isoform, ASB2beta, is important for muscle differentiation. ASB2beta is expressed in muscle cells during embryogenesis and in adult tissues. ASB2beta is part of an active E3 ubiquitin ligase complex and targets the actin-binding protein filamin B (FLNb) for proteasomal degradation. Altogether, our results indicated that ASB2β can assemble with elongin B, elongin C, Cullin 5 and Rbx2 to reconstitute an active E3 ubiquitin ligase complex.ASB2β induces polyubiquitylation of FLNb.